Text mining of the figure suggests these Mus musculus genes: Fas, Fasl, Mtor

Caption: Schematic illustration of distinct signaling pathways induced by α2(IV)NC1. α2(IV)NC1 binds to αVβ3 and αVβ5 integrins on endothelial and tumor cells, and initiates two distinct signaling pathways. (1) Inhibition of phosphorylation of FAK/PI-3K/eIF4E/4E-BP1. (2) Activation of caspase-8 and -9 leading to activation of caspase-3. α2(IV)NC1 activates pro-caspase-8 and -9 directly through inhibition of FAK/PI3K/Akt/mTOR pathway. α2(IV)NC1 also indirectly enhances the mitochondrial pathway through Fas dependent caspase-8 activation, which results in inhibition of protein synthesis, DNA damage and cell death.
Paper: Signaling Mechanisms of Endogenous Angiogenesis Inhibitors Derived from Type IV Collagen. Akulapalli Sudhakar, et al. Gene Regul Syst Bio. 2007;1:217-226. PMC2759143, F2
Pathway figure: Distinct signaling pathways induced by A2(IV)NC1
